A KEGG module

## Required orthologs, block by block
(1) complex of cholera enterotoxin subunit A (ctxA, K10928) + cholera enterotoxin subunit B (ctxB, K10929)
(2) zona occludens toxin (zot, K10954)
(3) accessory cholera enterotoxin (ace, K10952)
(4) RTX toxin RtxA (rtxA, K10953)
(5) hemolysin (hlyA, K10948)
(6) thermolabile hemolysin (tlh, K11018)

## Logical definition
(K10928+K10929) K10954 K10952 K10953 K10948 K11018

## Organisms with the complete set
* 7 genomes: Bacteria 7
* Including Vibrio cholerae O1 El Tor N16961, Vibrio cholerae O1 El Tor FJ147, Vibrio cholerae O1 El Tor MS6, Vibrio cholerae O1 2010EL-1786, Vibrio cholerae O1 2012EL-2176, Vibrio cholerae O1 MJ-1236

The module described above: Vibrio cholerae pathogenicity signature, cholera toxins
KEGG module M00850
Class: Signature modules > Gene set > Pathogenicity

## Pathways
* Vibrio cholerae infection (map05110)
